Organism: Pseudomonas aeruginosa PAO1
Location: Cytoplasmic Membrane

Gene Ontology:
Component: integral component of membrane

Protein: probable transporter (PA3781)